Viridiplantae: enzymatic reactions outside pathways, EC 2.5

Source: PlantCyc

Reactions:
- 1-chloro-2,4-dinitrobenzene + glutathione => H+ + 2,4-dinitrophenyl-S-glutathione + chloride (EC 2.5.1.18; GST-RXN)
   enzyme: glutathione transferase [Arabidopsis thaliana], encoded by GSTF9 (AT2G30860), AT2G47730, AT2G29450, GSTU26 (AT1G17190), ATGSTF1, AT4G02520
   enzyme: glutathione S-transferase [EC:2.5.1.18] [Chlamydomonas reinhardtii], encoded by estExt_fgenesh2_pg.C_600051 (CHLREDRAFT_194226); evidence: PMID 15998802, 17932292. Note: glutathione S-transferase, putative glutathione S-transferase P(GST class-pi) (GTP); (GTP_CHLRE); found in the flagellar proteome MapMan: 26.9 misc.glutathione S transferases
- 2 (2E,6E)-farnesyl pyrophosphate + NAD(P)H + H+ => squalene + 2 pyrophosphate + NAD(P)+ (EC 2.5.1.21; RXN-13162)
   enzyme: Glyma.11G112000 [Glycine max], encoded by Glyma.11G112000
   enzyme: Glyma.12G038200 [Glycine max], encoded by Glyma.12G038200
- prenyl pyrophosphate + a 2-acyl-4,6-bisprenylphloroglucinol => pyrophosphate + a β bitter acid (EC 2.5.1.137; RXN-18451)
   enzyme: 4-prenylphlormethylbutanophenone 6-prenyltransferase [Humulus lupulus], encoded by PT2. Note: Using protein extracts from Humulus lupulus flowers and cones, the sequential prenylation of phlorisovalerophenone was demonstrated. This compound is first prenylation to form 4-prenylphlorisovalerophenone which is further prenylated to produce deoxyhumulone. To this day, it remains uncertain whether the two sequential prenylation reactions are catalyzed by a single or two different prenyltransferases. Interestingly, compared to other prenyltransferases, hop prenyltransferases are soluble rather than microsomal. Using protein extracts from Humulus lupulus flowers and cones, the sequential prenylation of phlorisobutanophenone was demonstrated. This compound is first prenylation to form 4-prenylphlorisobutyrophenone which is further prenylated to produce deoxycohumulone. To this day, it remains uncertain whether the two sequential prenylation reactions are catalyzed by a single or two different prenyltransferases. Interestingly, compared to other prenyltransferases, hop prenyltransferases are soluble rather than microsomal.
- (2E,6E)-farnesyl pyrophosphate + 3-methylbut-3-en-1-yl pyrophosphate <=> H+ + 2-cis,6-trans,10-trans-geranylgeranyl pyrophosphate + pyrophosphate (EC 2.5.1.20; RXN-9136)
   enzyme: rubber transferase [Hevea brasiliensis], gene not recorded; evidence: PMID 16742418, 2808388, 14511375, 12946411. Note: Rubber transferase require an allylic pyrophosphate (APP) and isopentenyl pyrophosphate (IPP) to initiate and elongate the rubber molecule respectively and a divalent cation, such as Mg2+ or Mn2+ as cofactor
- olivetolate + neryl pyrophosphate <=> cannabinerolate + pyrophosphate (EC 2.5.1; RXN-7860)
   enzyme: NPP:olivetolate neryltransferase [Cannabis sativa], gene not recorded; evidence: PMID 9607329. Note: Crude homogenates from hemp (Cannabis sativa) were analyzed for their ability to catalyze the condensation of olivetolic acid with geranylpyrophosphate (GPP). Those extracts were indeed shown to catalyze the aforementioned prenylation reaction to achieve the synthesis of cannabigerolic acid. The crude enzyme preparation was shown to be specific to olivetolic acid as it was not able to use olivetol. Additionally, it could use nerylpyrophosphate (NPP) instead of GPP, leading to the formation of cannabinerolic acid, also known to be a hemp constituent.
- (2E,6E)-farnesyl pyrophosphate + 5 3-methylbut-3-en-1-yl pyrophosphate => all-trans-octaprenyl pyrophosphate + 5 pyrophosphate (EC 2.5.1.90; RXN-8992)
   enzyme: all-trans-octaprenyl diphosphate synthase [Arabidopsis thaliana], encoded by SPS1 (AT1G78510); located in endoplasmic reticulum; evidence: PMID 12437513, 15653808, 15784989. Note: The Arabidopsis thaliana SPS1 gene was shown to encode a protein with polyprenyl diphosphate synthase activity [PMID 12437513, 15653808]. This was assessed both by phenotypical complementation of the Schizosaccharomyces pombe mutant strain Δdps1 and Δdls1 (note that the recombinant protein was a 45-aminoacid mitochondrial targeting signal from Ppt1, which is known to be located in the mitochondria) and the purification and assay of a recombinant form of the protein. In the latter experiment, it was shown that the enzyme can use FPP or GGPP as substrate and catalyzes the formation of a variety of polyprenyl diphosphate products ranging from C25 (geranylgeranyl pyrophosphate) to C45 (all-trans-nonaprenyl diphosphate) (SPP) but the majority is released as SPP especially when GGPP is used as the substrate. Further enzyme characterization demonstrated that GGPP is preferred as a substrate over FPP. Arabidopsis thaliana possesses two isozymes that catalyze the same reaction. SPS2 supplies the precursor of the plastoquinone side-chain, while SPS1 contributes to the biosynthesis of the ubiquinone side-chain.
   enzyme: all-trans-octaprenyl diphosphate synthase [Arabidopsis thaliana], encoded by SPS2 (AT1G17050); located in chloroplast; evidence: PMID 15653808, 12437513, 15784989. Note: The Arabidopsis thaliana SPS2 gene was shown to encode a protein with polyprenyl diphosphate synthase activity. This was assessed by phenotypical complementation of the Schizosaccharomyces pombe mutant strains Δdps1 and Δdls1 (note that the recombinant protein was a 45-aminoacid mitochondrial targeting signal from Ppt1, which is known to be located in the mitochondria) and the purification and assay of a recombinant form of the protein. Arabidopsis thaliana possesses two isozymes that catalyze the same reaction. SPS2 supplies the precursor of the plastoquinone side-chain, while SPS1 contributes to the biosynthesis of the ubiquinone side-chain. Characterization of the enzyme in vitro shows that SPS2 can use FPP or GGPP as substrates and catalyzes the formation of a variety of polyprenyl diphosphate products ranging from C25 (geranylgeranyl pyrophosphate) to C45 (all-trans-nonaprenyl diphosphate) (SPP) but the majority is released as SPP, especially when GGPP is used as the substrate. GGPP is the preferred substrate over FPP for SPS2 and SPS1
- 2 (2E,6E)-farnesyl pyrophosphate + NADPH <=> squalene + 2 pyrophosphate + NADP+ (EC 2.5.1.21; YEAST-SQUALENE-RXN)
   enzyme: farnesyl-diphosphate farnesyltransferase [Arabidopsis thaliana], encoded by SQS1 (AT4G34640); evidence: PMID 7892265, 9363754. Note: Squalene synthase (SQS) is an endoplasmic reticulum enzyme that converts two molecules of farnesyl diphosphate into squalene. It is a bifunctional enzyme that catalyzes i) the condensation of two farnesyl diphosphate molecules into a presqualene diphosphate intermediate, then ii) the reductive rearrangement of this intermediate into squalene in the presence of NADPH and Mg2+. In Arabidopsis SQS has two isoforms: SQS1 and SQS2, which are organized in tandem array.
- spermidine + an [eIF5A-precursor]-lysine => an [eIF5A-precursor]-deoxyhypusine + propane-1,3-diamine + H+ (EC 2.5.1.46; 2.5.1.46-RXN)
   enzyme: deoxyhypusine synthase [Nicotiana tabacum], encoded by DHS1; evidence: PMID 10542236. Note: A cDNA clone was isolated from young leaves of Nicotiana tabacum. The cDNA was recombinantly expresssed in E.coli and was shown to catalyze the formation of a an [eIF5A-precursor]-deoxyhypusine residue in tobacco elF5A substrate. The enzyme was also shown to accept free putrescine as aminobutyl acceptor, in place of lysine bound in elF5A polypeptide chain yielding homospermidine.
   enzyme: deoxyhypusine synthase [Solanum lycopersicum], encoded by DHS; evidence: PMID 11278418. Note: A cDNA clone was isolated from sorbitol-treated leaves of Solanum lycopersicum. The cDNA was recombinantly expressed in E.coli and shown to be functional as deoxyhypusine synthase that catalyzed the conversion of a conserved lysine residue of elF5A into the unusual amino acid deoxyhypusine and activated elF5A.
- chlorophyllide b + geranylgeranyl pyrophosphate + 2 H+ => geranylgeranyl chlorophyll b + pyrophosphate (EC 2.5.1.62; RXN-7673)
   enzyme: chlorophyll synthetase [Arabidopsis thaliana], encoded by G4 (AT3G51820); evidence: PMID 8552034. Note: The Arabidopsis gene G4 was isolated from etiolated seedlings, and shown to encode for an enzyme with chlorophyll synthetase activity when heterologously expressed in E. coli. The enzyme catalyzes the esterification of both chlorophyllides a and b with identical efficiency. However their esterification was shown to occur faster in the presence of geranylgeranyl pyrophosphate (GGPP) than phytyl pyrophosphate (PhyPP). The following values were assessed for the initial esterification: 8.5 pmol.min^-1.mg^-1 protein for ChlaGG and ChlbGG, and only 3.0 and 4.0 pmol.min^-1.mg^-1 protein for ChlaPhy and ChlbPhy, respectively. The esterification continued with both GGPP and PhyPP until about 90% of the substrates were esterified (20-40 min for GGPP and 40-60 min for PhyPP). The reactions stopped after about 60 min, at which time no significant difference in the yield of products esterified with PP and Phy was detectable.
- prenyl pyrophosphate + a 2-acyl-4-prenylphloroglucinol => pyrophosphate + a 2-acyl-4,6-bisprenylphloroglucinol (EC 2.5.1.137; RXN-18444)
   enzyme: 4-prenylphlormethylbutanophenone 6-prenyltransferase [Humulus lupulus], encoded by PT2. Note: Using protein extracts from Humulus lupulus flowers and cones, the sequential prenylation of phlorisovalerophenone was demonstrated. This compound is first prenylation to form 4-prenylphlorisovalerophenone which is further prenylated to produce deoxyhumulone. To this day, it remains uncertain whether the two sequential prenylation reactions are catalyzed by a single or two different prenyltransferases. Interestingly, compared to other prenyltransferases, hop prenyltransferases are soluble rather than microsomal. Using protein extracts from Humulus lupulus flowers and cones, the sequential prenylation of phlorisobutanophenone was demonstrated. This compound is first prenylation to form 4-prenylphlorisobutyrophenone which is further prenylated to produce deoxycohumulone. To this day, it remains uncertain whether the two sequential prenylation reactions are catalyzed by a single or two different prenyltransferases. Interestingly, compared to other prenyltransferases, hop prenyltransferases are soluble rather than microsomal.
- 3-methylbut-3-en-1-yl pyrophosphate + geranylgeranyl pyrophosphate => all-trans-pentaprenyl pyrophosphate + pyrophosphate (EC 2.5.1.81; RXN-8813)
   enzyme: all-trans-geranylfarnesyl diphosphate synthase [Arabidopsis thaliana], encoded by SPS1 (AT1G78510); located in endoplasmic reticulum; evidence: PMID 12437513, 15653808, 15784989. Note: The Arabidopsis thaliana SPS1 gene was shown to encode a protein with polyprenyl diphosphate synthase activity [PMID 12437513, 15653808]. This was assessed both by phenotypical complementation of the Schizosaccharomyces pombe mutant strain Δdps1 and Δdls1 (note that the recombinant protein was a 45-aminoacid mitochondrial targeting signal from Ppt1, which is known to be located in the mitochondria) and the purification and assay of a recombinant form of the protein. In the latter experiment, it was shown that the enzyme can use FPP or GGPP as substrate and catalyzes the formation of a variety of polyprenyl diphosphate products ranging from C25 (geranylgeranyl pyrophosphate) to C45 (all-trans-nonaprenyl diphosphate) (SPP) but the majority is released as SPP especially when GGPP is used as the substrate. Further enzyme characterization demonstrated that GGPP is preferred as a substrate over FPP. Arabidopsis thaliana possesses two isozymes that catalyze the same reaction. SPS2 supplies the precursor of the plastoquinone side-chain, while SPS1 contributes to the biosynthesis of the ubiquinone side-chain.
   enzyme: all-trans-geranylfarnesyl diphosphate synthase [Arabidopsis thaliana], encoded by SPS2 (AT1G17050); located in chloroplast; evidence: PMID 15653808, 12437513, 15784989. Note: The Arabidopsis thaliana SPS2 gene was shown to encode a protein with polyprenyl diphosphate synthase activity. This was assessed by phenotypical complementation of the Schizosaccharomyces pombe mutant strains Δdps1 and Δdls1 (note that the recombinant protein was a 45-aminoacid mitochondrial targeting signal from Ppt1, which is known to be located in the mitochondria) and the purification and assay of a recombinant form of the protein. Arabidopsis thaliana possesses two isozymes that catalyze the same reaction. SPS2 supplies the precursor of the plastoquinone side-chain, while SPS1 contributes to the biosynthesis of the ubiquinone side-chain. Characterization of the enzyme in vitro shows that SPS2 can use FPP or GGPP as substrates and catalyzes the formation of a variety of polyprenyl diphosphate products ranging from C25 (geranylgeranyl pyrophosphate) to C45 (all-trans-nonaprenyl diphosphate) (SPP) but the majority is released as SPP, especially when GGPP is used as the substrate. GGPP is the preferred substrate over FPP for SPS2 and SPS1
